Organism: Homo sapiens
Source: HTRIdb
Content: experimentally verified transcription factor binding to human genes, grouped by technique and paper

Chromatin Immunoprecipitation, PMID 19340300 (1):
- CDKN2A (cyclin dependent kinase inhibitor 2A)

Transcription factor: FLI1 (Fli-1 proto-oncogene, ETS transcription factor)
